Organism: Exiguobacterium sp. (strain ATCC BAA-1283 / AT1b)

Sub-pathway: pyruvate from D-glyceraldehyde 3-phosphate
Step 2 of 5: Phosphoglycerate kinase, gene pgk (EAT1b_0863), UniProt C4L5H7, EC 2.7.2.3
  (2R)-3-phosphoglycerate + ATP = (2R)-3-phospho-glyceroyl phosphate + ADP [RHEA:14801]
  Location: Cytoplasm
  Evidence for the pathway: by sequence model
Step 4 of 5: Enolase, gene eno (EAT1b_0860), UniProt C4L5H4, EC 4.2.1.11
  (2R)-2-phosphoglycerate = phosphoenolpyruvate + H2O [RHEA:10164]
  Cofactors: Mg(2+)
  Location: Cytoplasm. Secreted. Cell surface
  Evidence for the pathway: by sequence model

Pathway: glycolysis (carbohydrate degradation) in Exiguobacterium sp. (strain ATCC BAA-1283 / AT1b).
